# A2M
Type: protein
Organism: Homo sapiens
Identifier: P01023
Protein name: Alpha-2-macroglobulin

Curated causal relations that act on it:
1. CTSE (Cathepsin E) destabilizes A2M by cleavage at Phe834 (QLEASPAfLAVPVEK).
  Evidence (PMID 12631277; in vitro): Disruption of structural and functional integrity of alpha 2-macroglobulin by cathepsin E Analysis of the N-terminal amino-acid sequences of these proteins revealed that alpha 2M was selectively cleaved at the Phe811-Leu812 bond in about 100mer downstream of the bait region.
2. MMP2 (72 kDa type IV collagenase) destabilizes A2M by cleavage at Arg719 (VMGRGHArLVHVEEP), Gly702 (YEMHGPEgLRVGFYE).
  Evidence (PMID 9344465; in vitro): The complex formation was confirmed by the use of 125I-labeled matrix metalloproteinase-2. The cleavage sites in the "bait" regions following formation of high-molecular-weight complexes of matrix metalloproteinases with the alpha-macroglobulins were determined by protein sequence analysis. Pregnancy zone protein was cleaved at Thr693-Tyr694 and alpha2-macroglobulin at Gly679-Leu680 and Arg696-Leu697 by matrix metalloproteinase-2. Matrix metalloproteinase-9 cleaved alpha2-macroglobulin at the same site as matrix metalloproteinase-2, but cleavage of pregnancy zone protein was at Leu753-Ser754. MMP-2 and MMP-9 cause a significant degradation of these bands and the background, a degradation which is prevented by both a2M and PZP.
3. MMP9 (Matrix metalloproteinase-9) destabilizes A2M by cleavage at Gly702 (YEMHGPEgLRVGFYE), Arg719 (VMGRGHArLVHVEEP).
  Evidence (PMID 9344465; in vitro): The complex formation was confirmed by the use of 125I-labeled matrix metalloproteinase-2. The cleavage sites in the "bait" regions following formation of high-molecular-weight complexes of matrix metalloproteinases with the alpha-macroglobulins were determined by protein sequence analysis. Pregnancy zone protein was cleaved at Thr693-Tyr694 and alpha2-macroglobulin at Gly679-Leu680 and Arg696-Leu697 by matrix metalloproteinase-2. Matrix metalloproteinase-9 cleaved alpha2-macroglobulin at the same site as matrix metalloproteinase-2, but cleavage of pregnancy zone protein was at Leu753-Ser754. MMP-2 and MMP-9 cause a significant degradation of these bands and the background, a degradation which is prevented by both a2M and PZP.